Schematic representation of mammalian glucose metabolism evaluated by constant [U−13C]glucose infusion
Evaluation of regression models in metabolic physiology: predicting fluxes from isotopic data without knowledge of the pathway. Maciek R. Antoniewicz, et al. Metabolomics. 2006 Mar;2(1):41-52. PMC1622920, F1

Schematic representation of mammalian glucose metabolism evaluated by constant [U−13C]glucose infusion. Abbreviations of metabolites: G6P, glucose-6-phosphate; Pyr, pyruvate; OAC, oxaloacetate; Fum, fumarate; AcCoA, acetyl coenzyme A; PEP, phosphoenolpyruvate; TP, triose phosphates.
